2-Amino-3-oxo-4-phosphonooxybutyrate
KEGG compound C07335
Also called: L-2-Amino-3-oxo-4-phosphonooxybutyrate; (2S)-2-Amino-3-oxo-4-phosphonooxybutanoate

Properties:
  Formula: C4H8NO7P
  Exact mass: 213.0038
  Mol weight: 213.08

Reactions:
  O-Phospho-4-hydroxy-L-threonine + NAD+ <=> 2-Amino-3-oxo-4-phosphonooxybutyrate + NADH + H+ (R05681, EC 1.1.1.262)
  2-Amino-3-oxo-4-phosphonooxybutyrate <=> 3-Amino-2-oxopropyl phosphate + CO2 (R07406, EC 1.1.1.262)

Pathways:
  Vitamin B6 metabolism (map00750)
  Metabolic pathways (map01100)
  Biosynthesis of cofactors (map01240)

Modules:
  Pyridoxal phosphate biosynthesis, erythrose-4P => pyridoxal-P (M00124)

Cross-references:
  PubChem: 9542
  NIKKAJI: J2.765.027I
